Enzyme: Deleted entry
EC 6.2.1.29
Class: Ligases > Forming carbon-sulfur bonds > Acid-thiol ligases

## Comment
  Deleted entry: 3alpha,7alpha,12alpha-trihydroxy-5beta-cholestanate-CoA ligase. The enzyme is identical to EC 6.2.1.7, cholate-CoA ligase

## History
  EC 6.2.1.29 created 1992, deleted 2005
